diaminopimelate decarboxylase (Diaminopimelate decarboxylase, lysA, UniProt P00861)

Organism: Escherichia coli K-12
EC: 4.1.1.20
Copies in the complex: 4

Function:
Involved in catalytic activity. Meso-2,6-diaminoheptanedioate = L-lysine + CO(2).

Reactions catalysed:
meso-diaminopimelate + Hydrogen Ion => L-Lysine + Carbon dioxide